Reaction: dAMP [side 1] = dAMP [side 2]
Mass and charge balanced. Transport between compartments.
Compounds:
- dAMP (MNXM432; chebi:58245), C10H12N5O6P, charge -2, SMILES NC1=NC=NC2=C1N=CN2[C@H]1C[C@H](O)[C@@H](COP(=O)([O-])[O-])O1

The same reaction in each source database:
- BiGG: DAMP C10H12N5O6P [periplasm] = DAMP C10H12N5O6P [extracellular]
- BiGG: DAMP C10H12N5O6P [model boundary] = DAMP C10H12N5O6P [extracellular]
- ModelSEED: dAMP [inside] = dAMP [outside]
- VMH: dAMP(2-) [cytosol] => dAMP(2-) [lysosome]

Names: DAMP transport via diffusion (extracellular to periplasm); DAMP exchange; dAMP transport via diffusion (extracellular to periplasm); DAMPtex; dAMP transport via diffusion

Source identifiers: BiGG DAMPtex, BiGG EX_damp_e, ModelSEED rxn08303, VMH HMR_8491
MetaNetX MNXR97136
